References for The Putative Arabinosyltransferase B (AraTB) Family (TC 9.B.364)

Zhang, L., Y. Zhao, Y. Gao, L. Wu, R. Gao, Q. Zhang, Y. Wang, C. Wu, F. Wu, S.S. Gurcha, N. Veerapen, S.M. Batt, W. Zhao, L. Qin, X. Yang, M. Wang, Y. Zhu, B. Zhang, L. Bi, X. Zhang, H. Yang, L.W. Guddat, W. Xu, Q. Wang, J. Li, G.S. Besra, and Z. Rao. (2020). Structures of cell wall arabinosyltransferases with the anti-tuberculosis drug ethambutol. Science 368: 1211-1219.